MNXR194941: 15505

Reaction: hDPP4 [side 1] + MERS-CoV pseudovirus [side 1] = hDPP4 [side 2] + MERS-CoV pseudovirus [side 2]
Mass and charge balanced. Transport between compartments.
Compounds:
- hDPP4 (MNXM1137295; sabiorkM:31625)
- MERS-CoV pseudovirus (MNXM1137296; sabiorkM:31626)
EC numbers: 3.4.17.23 (angiotensin-converting enzyme 2)

The same reaction in each source database:
- SABIO-RK 15505#1 (15505): hDPP4 [inside] + MERS-CoV pseudovirus [inside] <=> hDPP4 [outside] + MERS-CoV pseudovirus [outside]
